Left side:
- a 3-O-[N-acetyl-alpha-D-galactosaminyl]-L-threonyl-[protein]: GENERIC:11689; reactive part a 3-O-[N-acetyl-alpha-D-galactosaminyl]-L-threonine residue (CHEBI:87075)
- CMP-N-acetyl-beta-neuraminate [CMP-N-acetyl-β-neuraminate(2−)]: CHEBI:57812; formula C20H29N4O16P, charge -2; SMILES CC(=O)N[C@H]1[C@H]([C@H](O)[C@H](O)CO)O[C@](OP(=O)([O-])OC[C@H]2O[C@@H](n3ccc(N)nc3=O)[C@H](O)[C@@H]2O)(C(=O)[O-])C[C@@H]1O
Right side:
- a 3-O-[N-acetyl-alpha-neuraminosyl-(2->6)-N-acetyl-alpha-D-galactosaminyl]-L-threonyl-[protein]: GENERIC:19720; reactive part a 3-O-[N-acetyl-alpha-neuraminosyl-(2->6)-N-acetyl-alpha-D-galactosaminyl]-L-threonine residue (CHEBI:231970)
- CMP [cytidine 5'-monophosphate(2−)]: CHEBI:60377; formula C9H12N3O8P, charge -2; SMILES Nc1ccn([C@@H]2O[C@H](COP(=O)([O-])[O-])[C@@H](O)[C@H]2O)c(=O)n1
- H(+) [hydron]: CHEBI:15378; formula H, charge 1; SMILES [H+]
Reaction SMILES (left to right): *N[C@H](C(*)=O)[C@@H](C)O[C@H]1O[C@H](CO)[C@H](O)[C@H](O)[C@H]1NC(C)=O.[H][C@@]1([C@H](O)[C@H](O)CO)O[C@](OP(=O)([O-])OC[C@H]2O[C@@H](N3C=CC(N)=NC3=O)[C@H](O)[C@@H]2O)(C(=O)[O-])C[C@H](O)[C@H]1NC(C)=O>>*N[C@H](C(*)=O)[C@@H](C)O[C@H]1O[C@H](CO[C@]2(C(=O)[O-])C[C@H](O)[C@@H](NC(C)=O)[C@]([H])([C@H](O)[C@H](O)CO)O2)[C@H](O)[C@H](O)[C@H]1NC(C)=O.NC1=NC(=O)N([C@@H]2O[C@H](COP(=O)([O-])[O-])[C@@H](O)[C@H]2O)C=C1.[H+]
Status: approved, chemically balanced.

Enzymes curated in Swiss-Prot (6 proteins, 3 organisms):
- Gallus gallus (Chicken): ST6GALNAC1, Alpha-N-acetylgalactosaminide alpha-2,6-sialyltransferase 1 (Q92183; physiological direction left-to-right; experimental; PMID:12010048); ST6GALNAC2, Alpha-N-acetylgalactosaminide alpha-2,6-sialyltransferase 2 (Q92184; physiological direction left-to-right; by similarity)
- Homo sapiens (Human): ST6GALNAC1, Alpha-N-acetylgalactosaminide alpha-2,6-sialyltransferase 1 (Q9NSC7; physiological direction left-to-right; experimental; PMID:10536037, PMID:15466199, PMID:31719620); ST6GALNAC2, Alpha-N-acetylgalactosaminide alpha-2,6-sialyltransferase 2 (Q9UJ37; physiological direction left-to-right; experimental; PMID:15466199)
- Mus musculus (Mouse): St6galnac2, Alpha-N-acetylgalactosaminide alpha-2,6-sialyltransferase 2 (P70277; physiological direction left-to-right; by similarity); St6galnac1, Alpha-N-acetylgalactosaminide alpha-2,6-sialyltransferase 1 (Q9QZ39; physiological direction left-to-right; experimental; PMID:16207894)

Literature: PMID:15466199, PMID:12010048, PMID:16207894, PMID:10536037, PMID:31719620

These participants make up RHEA:81643: a 3-O-[N-acetyl-alpha-D-galactosaminyl]-L-threonyl-[protein] + CMP-N-acetyl-beta-neuraminate = a 3-O-[N-acetyl-alpha-neuraminosyl-(2->6)-N-acetyl-alpha-D-galactosaminyl]-L-threonyl-[protein] + CMP + H(+)
Cross-references: MetaCyc RXN-18288; KEGG R05911
